Candidate Homo sapiens genes, from OCR of the figure and alias matching: ARC, FRS2, FOS, HGS, MAG, EPN2, KCNA4, CRIPT, DLG3, DLG2, DLG4, CUX2, AN

Caption: Protein complex analysis. a Complex 1544—the Arc pathway, synaptic plasticity-related, is regulated by vortioxetine treatment at the mRNA level. b Complex 85—transcriptional regulation, including FOS modulated by vortioxetine at the mRNA level. c Complex 163—endocytosis/neurotransmitter release pathways, including EPN1 that was upregulated in the qPCR study. d DLG4/PSD-95 network, including SEMA4G that was upregulated in the qPCR study. The connecting lines represent physical protein–protein interactions. The targets outlined in red indicate genes modulated in response to chronic vortioxetine treatment in adult rats. The scale indicates p values for significance of differential expression, ranging from green (p = 0) to dark red (p = 1). Targets with colored borders represent the rat p value, and center colors indicate mouse p values. Gray represents targets in which no qPCR data were obtained
Paper: Neuroplasticity pathways and protein-interaction networks are modulated by vortioxetine in rodents. Jessica A. Waller, et al. BMC Neurosci. 2017;18:56. PMC5543755, Fig. 5
Pathway figure: Protein complex analysis
